MMP17
Class: enzyme
Family: M10: Matrix metallopeptidase
Genes: human MMP17; mouse Mmp17; rat Mmp17

Ligands:
1. ilomastat (inhibitor, inhibition; pIC50 8.5; human; PMID 17623656)